Lipopolysaccharide biosynthesis in Coxiella burnetii (strain RSA 493 / Nine Mile phase I)

Class: Bacterial outer membrane biogenesis

Member: 2-dehydro-3-deoxyphosphooctonate aldolase, gene kdsA (CBU_1675), UniProt Q83B43, EC 2.5.1.55
  D-arabinose 5-phosphate + phosphoenolpyruvate + H2O = 3-deoxy-alpha-D-manno-2-octulosonate-8-phosphate + phosphate [RHEA:14053]
  Location: Cytoplasm
  Evidence for the pathway: by sequence model
Member: 3-deoxy-manno-octulosonate cytidylyltransferase, gene kdsB (CBU_0479), UniProt Q83E52, EC 2.7.7.38
  3-deoxy-alpha-D-manno-oct-2-ulosonate + CTP = CMP-3-deoxy-beta-D-manno-octulosonate + diphosphate [RHEA:23448]
  Location: Cytoplasm
  Evidence for the pathway: by sequence model
